Organism: Coxiella burnetii (strain CbuG_Q212) (Coxiella burnetii (strain Q212))

Sub-pathway: chorismate from D-erythrose 4-phosphate and phosphoenolpyruvate
Step 2 of 7: 3-dehydroquinate synthase, gene aroB (CbuG_0267), UniProt B6J3I1, EC 4.2.3.4
  7-phospho-2-dehydro-3-deoxy-D-arabino-heptonate = 3-dehydroquinate + phosphate [RHEA:21968]
  Cofactors: Co(2+), Zn(2+), NAD(+)
  Location: Cytoplasm
  Function: Catalyzes the conversion of 3-deoxy-D-arabino-heptulosonate 7-phosphate (DAHP) to dehydroquinate (DHQ).
  Evidence for the pathway: by sequence model
Step 3 of 7: 3-dehydroquinate dehydratase, gene aroD (CbuG_2076), UniProt B6J3T7, EC 4.2.1.10
  3-dehydroquinate = 3-dehydroshikimate + H2O [RHEA:21096]
  Evidence for the pathway: by sequence model
Step 4 of 7: Shikimate dehydrogenase (NADP(+)), gene aroE (CbuG_0279), UniProt B6J3J2, EC 1.1.1.25
  shikimate + NADP(+) = 3-dehydroshikimate + NADPH + H(+) [RHEA:17737]
  Function: Involved in the biosynthesis of the chorismate, which leads to the biosynthesis of aromatic amino acids. Catalyzes the reversible NADPH linked reduction of 3-dehydroshikimate (DHSA) to yield shikimate (SA).
  Evidence for the pathway: by sequence model
Step 5 of 7: Shikimate kinase, gene aroK (CbuG_0266), UniProt B6J3I0, EC 2.7.1.71
  shikimate + ATP = 3-phosphoshikimate + ADP + H(+) [RHEA:13121]
  Cofactors: Mg(2+)
  Location: Cytoplasm
  Evidence for the pathway: by sequence model
Step 6 of 7: 3-phosphoshikimate 1-carboxyvinyltransferase, gene aroA (CbuG_1468), UniProt B6J1D9, EC 2.5.1.19
  3-phosphoshikimate + phosphoenolpyruvate => 5-O-(1-carboxyvinyl)-3-phosphoshikimate + phosphate [RHEA:21256]
  Location: Cytoplasm
  Evidence for the pathway: by sequence model

Pathway: chorismate biosynthesis (metabolic intermediate biosynthesis) in Coxiella burnetii (strain CbuG_Q212) (Coxiella burnetii (strain Q212)).
